MNXR123948: reaction in the MetaNetX namespace

Reaction: a lipopolysaccharide [side 1] = a lipopolysaccharide [side 2]
Mass and charge balanced. Transport between compartments.
Compounds:
- a lipopolysaccharide (MNXM738753; metacycM:Lipopolysaccharides), C162H281N2O89P4*, charge -10, SMILES [*]O[C@H]1[C@H](O)[C@@H](O)[C@@H](O[C@H]2[C@@H](O[C@@H]3[C@@H](O)[C@@H](O[C@@H]4[C@H](O)[C@H](O[C@@H]5[C@H](O)[C@@H](O[C@H]6[C@@H]([C@H](O)CO)O[C@@](OC[C@H]7O[C@@H](OC[C@H]8O[C@H](OP(=O)([O-])[O-])[C@H](NC(=O)C[C@H](O)CCCCCCCCCCC)[C@@H](OC(=O)C[C@H](O)CCCCCCCCCCC)[C@@H]8O)[C@H](NC(=O)C[C@@H](CCCCCCCCCCC)OC(=O)CCCCCCCCCCC)[C@@H](OC(=O)C[C@@H](CCCCCCCCCCC)OC(=O)CCCCCCCCCCCCC)[C@@H]7OP(=O)([O-])[O-])(C(=O)[O-])C[C@H]6O[C@]6(C(=O)[O-])C[C@@H](O)[C@@H](O)[C@@H]([C@H](O)CO)O6)O[C@H]([C@@H](O)CO)[C@H]5OP(=O)([O-])[O-])O[C@H]([C@H](O)CO[C@H]5O[C@H]([C@@H](O)CO)[C@@H](O)[C@H](O)[C@@H]5O)[C@H]4OP(=O)([O-])[O-])O[C@H](CO[C@H]4O[C@H](CO)[C@H](O)[C@H](O)[C@H]4O)[C@H]3O)O[C@H](CO)[C@@H](O)[C@@H]2O)O[C@@H]1CO[C@H]1OC([C@@H](O)CO)[C@@H](O)[C@H](O)[C@@H]1O

The same reaction in each source database:
- MetaCyc TRANS-RXN0-531: a lipopolysaccharide [inside] => a lipopolysaccharide [outside]
